Curated chemical-gene interactions, Comparative Toxicogenomics Database
Organism: Rattus norvegicus

Effects on cell and tissue processes:
- the compound results in decreased spike train, in Brain, Neurons (PMID 29432603)

Compound: 4-(alpha-(4-allyl-2,5-dimethyl-1-piperazinyl)-3-methoxybenzyl)-N,N-diethylbenzamide (MeSH C088464)
